MNXR202833: reaction in the MetaNetX namespace

Reaction: 3 reduced [NADPH--hemoprotein reductase] + 3 O2 + sesterfisherol = 3 oxidized [NADPH--hemoprotein reductase] + sesterfisherate + 4 H2O
Not balanced or not checked.
Compounds:
- reduced [NADPH--hemoprotein reductase] (MNXM1090405; rheaG:11964)
- O2 (MNXM735438; chebi:15379), O2, charge 0, SMILES O=O
- sesterfisherol (MNXM745402; chebi:138046), C25H42O, charge 0, SMILES C/C1=C2\CC[C@@H](C)[C@@H]2CC[C@H](C)[C@H]2C[C@@]3(C)CC[C@H](C(C)C)[C@@H]3C[C@]12O
- oxidized [NADPH--hemoprotein reductase] (MNXM1090406; rheaG:11965)
- sesterfisherate (MNXM818574; chebi:228367), C25H39O3, charge -1, SMILES C/C1=C2\CC[C@@H](C)[C@@H]2CC[C@H](C)[C@H]2C[C@@]3(C(=O)[O-])CC[C@H](C(C)C)[C@@H]3C[C@]12O
- H2O (WATER; mnx:WATER), H2O, charge 0, SMILES [H]O[H]

The same reaction in each source database:
- Rhea 78407: sesterfisherol + 3 reduced [NADPH--hemoprotein reductase] + 3 O2 = sesterfisherate + 3 oxidized [NADPH--hemoprotein reductase] + 4 H2O + 4 H(+)
